mt-Nd5 (MGI:MGI:102496)
Organism: Mus musculus
Type: Gene Ontology causal activity model

Other statements:
- mt-Nd5 (contributes to NADH dehydrogenase (ubiquinone) activity) [direct assay: PMID 18729827]
- mt-Nd5 (located in mitochondrion) [high throughput direct assay: PMID 18614015]